SERPIND1 (serpin peptidase inhibitor, clade D (heparin cofactor), member 1)
Signalling relations curated in SPIKE. Organism: Homo sapiens.

- Downstream: SERPIND1 inhibits (-) F2. Extracted automatically from Kegg XML filespath:hsa04610